ZDB-PUB-180509-28 microtubule
Organism: Danio rerio
Type: Gene Ontology causal activity model
Gene products: dchs1b, ttc28

Activities:
1. activity of dchs1b [PMID 29738714]
   is causally upstream of or within step 2 (microtubule polymerization or depolymerization) [PMID 29738714]

2. microtubule polymerization or depolymerization
   occurs in: blastomere [PMID 29738714]

3. activity of dchs1b [PMID 29738714]
   is causally upstream of or within step 4 (mitotic cleavage furrow formation) [PMID 29738714]

4. mitotic cleavage furrow formation
   occurs in: blastomere [PMID 29738714]

5. activity of ttc28 [PMID 29738714]
   is causally upstream of or within step 6 (microtubule polymerization or depolymerization) [PMID 29738714]

6. microtubule polymerization or depolymerization
   occurs in: blastomere [PMID 29738714]

7. activity of ttc28 [PMID 29738714]
   is causally upstream of or within step 8 (microtubule cytoskeleton organization) [PMID 29738714]

8. microtubule cytoskeleton organization
   occurs in: yolk [PMID 29738714]

9. activity of dchs1b [PMID 29738714]
   is causally upstream of or within step 10 (microtubule cytoskeleton organization)

10. microtubule cytoskeleton organization
   occurs in: yolk [PMID 29738714]

11. protein binding, enabled by dchs1b [PMID 29738714]
   input: ttc28 [PMID 29738714]

12. protein binding, enabled by ttc28 [PMID 29738714]
   input: dchs1b [PMID 29738714]